Pyridoxine 5'-phosphate biosynthesis in Chlorobium phaeovibrioides (strain DSM 265 / 1930) (Prosthecochloris vibrioformis (strain DSM 265))

Class: Cofactor biosynthesis

Sub-pathway: pyridoxine 5'-phosphate from D-erythrose 4-phosphate
Step 5 of 5: Pyridoxine 5'-phosphate synthase, gene pdxJ (Cvib_0494), UniProt A4SDF7, EC 2.6.99.2
  3-amino-2-oxopropyl phosphate + 1-deoxy-D-xylulose 5-phosphate = pyridoxine 5'-phosphate + phosphate + 2 H2O + H(+) [RHEA:15265]
  Location: Cytoplasm
  Function: Catalyzes the complicated ring closure reaction between the two acyclic compounds 1-deoxy-D-xylulose-5-phosphate (DXP) and 3-amino-2-oxopropyl phosphate (1-amino-acetone-3-phosphate or AAP) to form pyridoxine 5'-phosphate (PNP) and inorganic phosphate.
  Evidence for the pathway: by sequence model
